SLITRK3: pathway-derived functional interactions
Reactome functional interaction network. Organism: Homo sapiens.

- SLITRK3 is functionally linked, without direction, to [same complex, shared input] PTPRD.